RAPGEF3: pathway-derived functional interactions
Reactome functional interaction network. Organism: Homo sapiens.

- RAPGEF3 acts on [activation, catalysis] RAP1A.
- RAPGEF3 acts on [activation] ABCC8, KCNJ11.
- RAPGEF3 acts on [catalysis] RAP1B.
- RAPGEF3 is acted on by [expression control] ESR1, NR3C1.
- RAPGEF3 is functionally linked, without direction, to [same reaction] PRKACA, PRKACB, PRKACG, RAPGEF4.